Organism: Schizosaccharomyces pombe 972h-
Assembly: Heterodimer

Components:
sfr1 (Swi5-dependent recombination DNA repair protein 1, UniProt Q9USV1), 1 copy
swi5 (Mating-type switching protein swi5, UniProt Q9UUB7), 1 copy

PDB structures: 3VIQ
Evidence: physical interaction evidence used in manual assertion (ECO:0000353); intact:EBI-15597304
References: PMID 16921379, PMID 32204793, PMID 29323270, PMID 22405003

Complex: SWI5-SFR1 recombination accessory factor complex
Complex Portal accession: CPX-8094

Regulates homologous recombination repair by binding to, and stimulating, the homologous DNA strand exchange activity of RAD51 (P36601) and meiosis-specific DMC1 (O42634). Enhances ATP hydrolysis-dependent transitioning of the first three-strand intermediate (a paranemic joint) of RAD51-driven DNA strand exchange into the second three-strand intermediate (a plectonemic joint), and then into reaction products, thus potentiating RAD51 activity in both the presynaptic and synaptic phases of DNA strand exchange.

Properties: Two distinct sites within the intrinsically disordered N-terminus of Sfr1 (Sfr1N) were found to cooperatively bind Rad51

Gene Ontology: reciprocal meiotic recombination (GO:0007131); nuclear chromosome (GO:0000228); double-strand break repair via homologous recombination (GO:0000724); Swi5-Sfr1 complex (GO:0032798); meiotic DNA recombinase assembly (GO:0000707)